DOT1L (DOT1-like, histone H3 methyltransferase (S. cerevisiae))
Signalling relations curated in SPIKE. Organism: Homo sapiens.

- Downstream: DOT1L activates (+) H3 by methylation, acting on H3C7 [Allis 2007, PMID 18022353] [Feng 2002, PMID 12123582]
- Downstream: DOT1L activates (+) the regulation of H3K79-met by H3K79-unmet by methylation, acting on H3K79-unmet [Shi 2007, PMID 17909537]
- Interacts with: EXOC5 (IP) [PMID 16713569]; MLLT1 (IP) [PMID 20153263]; MLLT3 (IP) [PMID 20153263]